Pathway figure: Microglial pyroptosis: Therapeutic target in secondary brain injury following intracerebral hemorrhage
Paper: Microglial pyroptosis: Therapeutic target in secondary brain injury following intracerebral hemorrhage. Lingui Gu, et al. Front Cell Neurosci. 2022;16:971469. PMC9507402, F3
Possible Homo sapiens genes, matched automatically to the figure's text: MCC, NLRP3, GSDMD

Caption: Therapeutic targets in the pyroptotic pathways after ICH. To date, several inhibitors have been described for the NLRP1/NLRP3/NLRC4 inflammasome and caspase-1 after ICH. RO27-3225 suppressed NLRP1-dependent pyroptosis via inhibiting MC4R-mediated ASK/JNK/P38 MAPK signaling pathway. Maraviroc (MVC) suppressed PKA/CREB/NLRP1 signaling pathway via inhibiting CCR5. Hydrogen sulfide (H2S) attenuated NLRP3 inflammasome by inhibiting P2 × 7 receptor. Hypoxia-pretreated olfactory mucosal mesenchymal stem cells (OM-MSCs) are known to decrease the expression of NLRP3 inflammasome. Additionally, specific inhibition of NLRP3 has been reported by studies using its derivative MCC950. RGS2 suppressed the interaction of LRRK2 and NLRC4 and NLRC4 inflammasome activation by regulating pLRRK2. Belnacasan (VX-765) and Ac-YYAD-cmk are bioavailable prodrugs of a potent inhibitor for caspase-1.
